Pathway: glycine biosynthesis
Organism: Francisella tularensis subsp. novicida (strain ATCC 15482 / CCUG 33449 / U112)

Class: Amino-acid biosynthesis

Sub-pathway: glycine from L-serine
Step 1 of 1: Serine hydroxymethyltransferase, gene glyA (FTN_1259), UniProt A0Q7C5, EC 2.1.2.1
  (6R)-5,10-methylene-5,6,7,8-tetrahydrofolate + glycine + H2O = (6S)-5,6,7,8-tetrahydrofolate + L-serine [RHEA:15481]
  Cofactors: pyridoxal 5'-phosphate
  Location: Cytoplasm
  Evidence for the pathway: by sequence model
